Pathway figure: Endocannabinoids Differentially Modulate Synaptic Plasticity in Rat Hippocampal CA1 Pyramidal Neurons
Paper: Endocannabinoids Differentially Modulate Synaptic Plasticity in Rat Hippocampal CA1 Pyramidal Neurons. Jian-Yi Xu, et al. PLoS One. 2010;5(4):e10306. PMC2858667, F1
Text mining of the figure suggests these Homo sapiens genes: CAT, CA3, C2

Caption: Inset: recording setup. One stimulating electrode was placed in the site of the PP pathway, and another stimulating electrode was placed in the site of SC synapses. Somatic recordings under the whole-cell voltage clamp mode were made in CA1 pyramidal neurons. A1. Representative traces of EPSCs in response to independent PP and SC stimuli recorded from the same rat hippocampal CA1 pyramidal neuron in the absence and presence of DHPG (50 µM) and washout. A2. Time courses of DHPG-induced changes in EPSCs. A3. Mean values of EPSCs averaged from 6 to 10 (Peak) and 36 to 40 min (LTD) following DHPG application. *P<0.05, **P<0.01 compared with PP. B1. Representative traces of EPSCs recorded in slices treated with AM251 (2 µM) in the absence and presence of DHPG (50 µM) and washout. B2. Time courses of DHPG-induced changes in EPSCs in the presence of AM251. B3. Mean values of EPSCs averaged from 6 to 10 (Peak) and 36 to 40 min (LTD) following DHPG application. **P<0.01 compared with PP. C1. Time courses of DHPG-induced changes in EPSCs at PP in the absence and presence of AM251. C2. Mean values of PP EPSCs averaged from 6 to 10 (Peak) and 36 to 40 min (LTD) following DHPG application in the absence of presence of AM251. C3. Time courses of DHPG-induced changes in EPSCs at SC in the absence and presence of AM251. C4. Mean values of SC EPSCs averaged from 6 to 10 (Peak) and 36 to 40 min (LTD) following DHPG application in the absence of presence of AM251. *P<0.05 compared with DHPG.
